Pathway: L-phenylalanine biosynthesis
Organism: Mycobacterium tuberculosis (strain ATCC 25618 / H37Rv)

Class: Amino-acid biosynthesis

Sub-pathway: phenylpyruvate from prephenate
Step 1 of 1: Prephenate dehydratase, gene pheA (Rv3838c), UniProt P9WIC3, EC 4.2.1.51
  prephenate + H(+) = 3-phenylpyruvate + CO2 + H2O [RHEA:21648] PMID:15753077
  Regulation: Allosterically regulated by all of the three aromatic amino acids (phenylalanine, tyrosine and tryptophan). Inhibited by low concentrations of aromatic amino acids and highly activated at higher concentrations. Ionic interactions are required for optimal activity.
